Gly(14)-Humanin
Mus musculus, Comparative Toxicogenomics Database, MeSH C450880

Interactions in context:
- Gly(14)-Humanin inhibits the reaction [Cyclophosphamide results in decreased expression of AMH protein] (PMID 39079574)

Effects on cell and tissue processes:
- Gly(14)-Humanin inhibits the reaction [Cyclophosphamide results in increased apoptotic process], in Testis (PMID 39079574)
- Gly(14)-Humanin inhibits the reaction [Cyclophosphamide results in decreased fertilization], in Oocytes (PMID 39079574)
- Gly(14)-Humanin inhibits the reaction [Cyclophosphamide results in decreased spermatogenesis], in Epididymis (PMID 39079574)
